L21_leader regulon
Lactococcus lactis subsp. lactis Il1403, RegPrecise 3

Biological process: Ribosome biogenesis
Regulator family: RF00559
Regulog: L21_leader - Streptococcaceae
Regulator type: RNA regulatory element
Size: 3 genes in 1 operons
Method: comparative genomics reconstruction; positions are relative to the first gene's start codon

Regulated operons:
- rplU-ysxB-rpmA. Element: ATAAAGTGCAACCGC... at -112 (score 43). Genes: rplU (L0417): LSU ribosomal protein L21p; ysxB (L90693): FIG139598: Potential ribosomal protein; rpmA (L0421): LSU ribosomal protein L27p.
